Pathway figure: Proteomic adaptation of small intestinal mucosa in response to dietary protein limitation
Paper: A proteomic adaptation of small intestinal mucosa in response to dietary protein limitation. Chunfu Qin, et al. Sci Rep. 2016;6:36888. PMC5107940, F7
Candidate Homo sapiens genes, from OCR of the figure and alias matching: CLDN7, SLC7A7, LAT2, SLC38A2
Candidate Mus musculus genes, from OCR of the figure and alias matching: di, Cldn7, Slc7a7, Lat2, Slc38a2

Caption: Red nodes represent up-regulated proteins, green nodes represent down-regulated proteins upon protein limitation, and grey nodes represent unchanged or undetected proteins in the present study. This model was visualized by Adobe Illustrator (CS5).
